Pathway figure: Model describing requirement of Rev7 in ICL repair
Paper: A Missense Mutation in Rev7 Disrupts Formation of Polζ, Impairing Mouse Development and Repair of Genotoxic Agent-induced DNA Lesions. Maryam Khalaj, et al. J Biol Chem. 2014 Feb 7;289(6):3811-3824. PMC3916577, F10
Automatic matches of the figure's words to Homo sapiens gene names (unchecked): NR1H2, FANCB, FUS, ERVW-4, MAD2L2, REV3L

Caption: Model describing requirement of Rev7 in ICL repair. A, processing of ICLs in the G1 phase of the cell cycle involves nucleotide excision repair (NER) and endonucleolytic cleavage of ICL. PCNA becomes mono-ubiquitinated by E2 ubiquitin ligases in response to DNA damage, which allows loading of TLS polymerases and bypass of the lesion followed by nucleotide excision repair of the damaged DNA. B, in the S phase of the cell cycle, ICL repair requires an upstream FA pathway coupled to Polζ (left panel). FA core proteins are recruited by FANCM (M) to the ICL (red bar), which monoubiquitinates the FA-II complex followed by DNA incision and unhooking of the cross-linked DNA. On the incised strand, TLS polymerase is recruited to bypass the unhooked cross-link followed by nucleotide excision repair. However, the Rev7C70R mutation disrupts formation of Polζ, leading to incomplete DNA replication and persistence of S phase-stalled cells with double-strand breaks (right panel). Thus, Polζ is the TLS polymerase downstream of the FA pathway required to resolve ICL and relieve DNA replication arrest in S phase.
